Pathway: glycine biosynthesis
Organism: Wolbachia sp. subsp. Drosophila simulans (strain wRi)

Class: Amino-acid biosynthesis

Sub-pathway: glycine from L-serine
Step 1 of 1: Serine hydroxymethyltransferase, gene glyA (WRi_010650), UniProt C0R4C7, EC 2.1.2.1
  (6R)-5,10-methylene-5,6,7,8-tetrahydrofolate + glycine + H2O = (6S)-5,6,7,8-tetrahydrofolate + L-serine [RHEA:15481]
  Cofactors: pyridoxal 5'-phosphate
  Location: Cytoplasm
  Function: Catalyzes the reversible interconversion of serine and glycine with tetrahydrofolate (THF) serving as the one-carbon carrier. This reaction serves as the major source of one-carbon groups required for the biosynthesis of purines, thymidylate, methionine, and other important biomolecules. Also exhibits THF-independent aldolase activity toward beta-hydroxyamino acids, producing glycine and aldehydes, via a retro-aldol mechanism.
  Evidence for the pathway: by sequence model
